Peptidoglycan biosynthesis in Rickettsia helvetica
Subsystem of Lesiczka2024 - Genome-scale metabolic model of Rickettsia helvetica (BioModels MODEL2404170002), a genome-scale metabolic model of Rickettsia helvetica. It holds 6 reactions and 6 genes.
The model assigns no subsystems; reactions are grouped by the KEGG pathway of their KEGG reaction, so a group may be only a fragment of its pathway.

reaction | equation | compartment | EC | gene rule | PMID
ALAALAr: D-alanine-D-alanine ligase (reversible) | 2 D-Alanine + ATP <-> ADP + D-Alanyl-D-alanine + H+ + Phosphate | cytosol | 6.3.2.4 | Ir9_Rh_00917 | -
UAGCVT: UDP-N-acetylglucosamine 1-carboxyvinyltransferase | Phosphoenolpyruvate + UDP-N-acetyl-D-glucosamine -> Phosphate + UDP-N-acetyl-3-O-(1-carboxyvinyl)-D-glucosamine | cytosol | 2.5.1.7 | Ir9_Rh_01567 | -
UAPGR: UDP-N-acetylenolpyruvoylglucosamine reductase | H+ + NADPH + UDP-N-acetyl-3-O-(1-carboxyvinyl)-D-glucosamine -> NADP+ + UDP-N-acetylmuramate | cytosol | 1.3.1.98 | Ir9_Rh_00916 | -
UAMAS: UDP-N-acetylmuramoyl-L-alanine synthetase | L-Alanine + ATP + UDP-N-acetylmuramate -> ADP + H+ + Phosphate + UDP-N-acetylmuramoyl-L-alanine | cytosol | 6.3.2.8 | Ir9_Rh_00915 | -
UAMAGS: UDP-N-acetylmuramoyl-L-alanyl-D-glutamate synthetase | ATP + D-Glutamate + UDP-N-acetylmuramoyl-L-alanine -> ADP + H+ + Phosphate + UDP-N-acetylmuramoyl-L-alanyl-D-glutamate | cytosol | 6.3.2.9 | Ir9_Rh_01185 | -
UAGPT3: UDP-N-acetylglucosamine-N-acetylmuramyl-(pentapeptide)pyrophosphoryl-undecaprenol N-acetylglucosamine transferase | UDP-N-acetyl-D-glucosamine + Undecaprenyl-diphospho-N-acetylmuramoyl-L-alanyl-D-glutamyl-meso-2,6-diaminopimeloyl-D-alanyl-D-alanine -> H+ + Undecaprenyl-diphospho-N-acetylmuramoyl-(N-acetylglucosamine)-L-ala-D-glu-meso-2,6-diaminopimeloyl-D-ala-D-ala + UDP | cytosol | 2.4.1.227 | Ir9_Rh_01187 | -